Biosynthetic pathways for ethylene (ET), nitric oxide (NO), and polyamines (PAs) and their interconnected regulation in plants
Unraveling the crosstalk among ethylene, nitric oxide, and polyamines in tailoring the abiotic stress resilience in plants. Arun Kumar Maurya, et al. Stress Biol. 2025 Dec;5(1). PMC11893965, F1

Biosynthetic pathways for ethylene (ET), nitric oxide (NO), and polyamines (PAs) and their interconnected regulation in plants. (1) The general precursor of ET, S-adenosyl-l-methionine (SAM) is formed by SAM synthetase (SAMS) using methionine at the expense of ATP. (2,3) SAM is utilized for ET and PA biosynthesis as per their demands. SAM gets converted into 1-Aminocyclopropane-1-carboxylic acid (ACC) through ACC synthase (ACS) and then to ET by ACC oxidase (ACO) by consumption of O2, forming CO2 and CN− as by-products. (4) ACS and ACO activities are regulated by NO through S-nitrosylation. (5-10) The Yang cycle functions to recycle 5′-methylthioadenosine (MTA), a by-product of ACC biosynthesis, back to methionine. (5) MTA is converted to 5′-methylthioribose (MTR) by MTA nucleosidase (MTN) releasing adenine. (6) MTR is then phosphorylated by MTR kinase (MTK) into MTR-phosphate (MTR-P). (7-9) This intermediate is subsequently isomerized by MTR-P isomerase (MTI) to produce 5′-methylthioribulose-1-phosphate (MTRu-P) which is then converted to 1,2-dihidroxy-3-keto-5′-methylthiopentene (DHKMP) by the enzyme dehydratase-enolase-phosphatase (DEP) in a single step and finally to 2-keto-4-methylthiobutyrate (KMTB) by acireductone dioxygenase (ARD). (10) Methionine, the precursor for ET biosynthesis, is formed by the transamination of KMTB. (11) SAM also gets converted to decarboxylated SAM by the dcSAMS enzyme that provides the intermediate for PA synthesis. (12) NO also regulates dcSAMS activity. (13-15) During PA biosynthesis, arginine is converted to Putrescine (Put) in a series of reactions catalyzed by arginine decarboxylase (ADC), agmatine iminohydrolase (AIH), and N-carbamoyl putrescine amidohydrolase (CPA). (16) Arginine amidinohydrolyase (ARGAH) converts agmatine to Put, or hydrolyse arginine to ornithine (Orn). (17) Conversion of Orn to Put is catalyzed by Ornithine decarboxylase (ODC). (18–20) Put is also used for the biosynthesis of Spermidine (Spd) by Spd synthase (SPDS) which is further converted to the Spermine (Spm) and Thermospermine (tSpm) by Spm synthase (SPMS) and Thermospermine synthase (ACL5), respectively. (21) Polyamine oxidases (PAOs) oxidize Spd, Spm, and tSpm to produce different small molecular weight amines and a common by-product H2O2. (22) ET induces gene expression of PAOs to promote PA catabolism and (23) putative nitric oxide synthase (NOS) that leads to NO biosynthesis using L-Arginine as substrate in the presence of O2 and NADPH. (24–25) Nitrate reductase (NR) and Plasma membrane-bound Nitrite-Nitric oxide reductase (PM:Ni-NOR) use NO2⁻ as a substrate to generate NO. (26) Non-enzymatic sources are also reported to generate NO in vivo. ± : Positive or negative regulation

Text mining of the figure suggests these Homo sapiens genes: WDTC1, ODC1, SLC25A21, MAT1A, GSC, PLA2G15, ACSS2, ACCS, CPA1, AZIN2, GADL1, ACACA, BMS1, ACACB, KLK15
